Fc epsilon RI signaling pathway
Signed signalling graph, receptors to effectors. Organism: Homo sapiens.

LYN activates (+) BTK; SYK MS4A2 FCER1A FCER1G
LYN inhibits (-) FYN
FYN activates (+) GAB2
102723407 activates (+) FCER1G MS4A2 FCER1A
102723407 activates (+) SYK MS4A2 FCER1A FCER1G
SYK MS4A2 FCER1A FCER1G activates (+) PIK3R5; GAB2; LCP2; LAT; PLCG1; VAV3
LAT activates (+) GRB2
GRB2 activates (+) SOS1
SOS1 (any of SOS1, SOS2) activates (+) HRAS
HRAS (any of HRAS, KRAS, NRAS) activates (+) RAF1
RAF1 activates (+) MAP2K1
MAP2K1 (any of MAP2K1, MAP2K2) activates (+) MAPK1
MAPK1 (any of MAPK1, MAPK3) activates (+) PLA2G4B
PLA2G4B (any of PLA2G4B, PLA2G4E, PLA2G4F, PLA2G4D, PLA2G4A, PLA2G4C, JMJD7-PLA2G4B) activates (+) Lipid degradation
LCP2 activates (+) PLCG1; VAV3
VAV3 (any of VAV3, VAV1, VAV2) activates (+) RAC1
GAB2 activates (+) PIK3R5
PIK3R5 (any of PIK3R5, PIK3CA, PIK3CB, PIK3CD, PIK3CG, PIK3R1, PIK3R2, PIK3R3) activates (+) PDPK1; BTK; PLCG1; RAC1
RAC1 (any of RAC1, RAC2, RAC3) activates (+) MAP2K7; MAP2K3
MAP2K3 (any of MAP2K3, MAP2K6) activates (+) MAPK14
MAPK14 (any of MAPK14, MAPK11, MAPK13, MAPK12) activates (+) Stress response
MAP2K7 (any of MAP2K7, MAP2K4) activates (+) MAPK8
MAPK8 (any of MAPK8, MAPK9, MAPK10) activates (+) Biological rhythms
BTK activates (+) PLCG1
PLCG1 (any of PLCG1, PLCG2) activates (+) PRKCA
PRKCA activates (+) Apoptosis
PDPK1 activates (+) AKT3
AKT3 (any of AKT3, AKT1, AKT2) activates (+) Glycogen biosynthesis

Genes (61): AKT1, AKT2, AKT3, BTK, FCER1A, FCER1G, FYN, GAB2, GRB2, HRAS, JMJD7-PLA2G4B, KRAS, LAT, LCP2, LOC102723407, LYN, MAP2K1, MAP2K2, MAP2K3, MAP2K4, MAP2K6, MAP2K7, MAPK1, MAPK10, MAPK11, MAPK12, MAPK13, MAPK14, MAPK3, MAPK8, MAPK9, MS4A2, NRAS, PDPK1, PIK3CA, PIK3CB, PIK3CD, PIK3CG, PIK3R1, PIK3R2, PIK3R3, PIK3R5, PLA2G4A, PLA2G4B, PLA2G4C, PLA2G4D, PLA2G4E, PLA2G4F, PLCG1, PLCG2, PRKCA, RAC1, RAC2, RAC3, RAF1, SOS1, SOS2, SYK, VAV1, VAV2, VAV3